COX8 (SGD:S000004387)
GO-CAM causal activity model. Organism: Saccharomyces cerevisiae S288C.

Annotated activities:
- COX8 acts in mitochondrial electron transport, cytochrome c to oxygen [PMID 1331058]
Other statements:
- COX8 (contributes to cytochrome-c oxidase activity) [PMID 7851399]
- COX8 (located in mitochondrion) [PMID 24769239]
- COX8 (part of respiratory chain complex IV) [PMID 1331058]